Heritonin
KEGG compound C09936

Properties
- Formula: C16H18O3
- Exact mass: 258.1256
- Mol weight: 258.31

Cross-references
- CAS: 123914-48-7
- PubChem: 12122
- KNApSAcK: C00002995
- NIKKAJI: J2.046.882C
